Regulon: spiE regulon
Organism: Corynebacterium glutamicum ATCC 13032
Source: Abasy Atlas
Regulator gene: cg1758

Activated targets (1):
- SpiE-WhcE: strong evidence
